Candidate Homo sapiens genes, from OCR of the figure and alias matching: NTN1, UNC5B, MPO, ICAM1

Caption: The schematic diagram of potential molecular mechanisms of anti-inflammation effects of recombinant human Netrin-1 (rh-NTN-1) through UNC5B/PPARγ/NFκB signaling pathway after SAH.
Paper: Recombinant Netrin-1 Binding UNC5B Receptor Attenuates Neuroinflammation and Brain Injury via PPARγ/NFκB Signaling Pathway after Subarachnoid Hemorrhage in Rats. Zongyi Xie, et al. Brain Behav Immun. ;69:190-202. PMC5894358, Fig. 11
Pathway figure: The schematic diagram of potential molecular mechanisms of anti-inflammation effects of recombinant human Netrin-1 (rh-NTN-1) through UNC5B/PPARG/NFKB signaling pathway after SAH
